EC 3.4.21.39: chymase (BRENDA) (part 6 of 8)
Reaction: preferential cleavage: Phe-/- > Tyr-/- > Trp-/- > Leu-/-

IC50 (continued):
- 0.0073 mM for SF2809-I (the inhibitor is isolated from the fermentation broth of Dactylosporangium sp., specific chymase inhibitor with little or no inhibitory activity against chymotrypsin or cathepsin G, IC50: 0.0073 mM); Homo sapiens [Tani 2004]
- 0.0074 mM for 4-[(4-chlorophenyl)sulfonyl]-6-(2,5-dimethoxybenzyl)-1,4-diazepane-2,5-dione (in 50 mM Tris/HCl buffer (pH 7.5) containing 1 M NaCl and 0.01% Triton X-100); Homo sapiens [Tanaka 2007]
- 0.01 mM for (6R)-6-(5-chloro-2-methoxybenzyl)-4-[(4-chlorophenyl)sulfonyl]-1,4-diazepane-2,5-dione (in 50 mM Tris/HCl buffer (pH 7.5) containing 1 M NaCl and 0.01% Triton X-100); Homo sapiens [Tanaka 2007]
- 0.01 mM for 2-amino-4-[(1R)-1-([[(6S)-6-(5-chloro-2-methoxybenzyl)-3,7-dioxo-1,4-diazepan-1-yl]carbonyl]amino)propyl]benzoic acid (IC50 above 0.01 mM); Homo sapiens [Maruoka 2007]
- 0.01 mM for 3-[(1R)-1-([[(6S)-6-(5-chloro-2-methoxybenzyl)-3,7-dioxo-1,4-diazepan-1-yl]carbonyl]amino)propyl]benzoic acid (IC50 above 0.01 mM); Homo sapiens [Maruoka 2007]
- 0.01 mM for 4-[(4-chlorophenyl)sulfonyl]-6-(cyclohexylmethyl)-1,4-diazepane-2,5-dione (IC50 above 0.01 mM, in 50 mM Tris/HCl buffer (pH 7.5) containing 1 M NaCl and 0.01% Triton X-100); Homo sapiens [Tanaka 2007]
- 0.01 mM for 4-[(4-chlorophenyl)sulfonyl]-6-(naphthalen-2-ylmethyl)-1,4-diazepane-2,5-dione (IC50 above 0.01 mM, in 50 mM Tris/HCl buffer (pH 7.5) containing 1 M NaCl and 0.01% Triton X-100); Homo sapiens [Tanaka 2007]
- 0.01 mM for 4-[(4-chlorophenyl)sulfonyl]-6-(pyridin-3-ylmethyl)-1,4-diazepane-2,5-dione (IC50 above 0.01 mM, in 50 mM Tris/HCl buffer (pH 7.5) containing 1 M NaCl and 0.01% Triton X-100); Homo sapiens [Tanaka 2007]
- 0.01 mM for 4-[(4-chlorophenyl)sulfonyl]-6-(pyridin-4-ylmethyl)-1,4-diazepane-2,5-dione (IC50 above 0.01 mM, in 50 mM Tris/HCl buffer (pH 7.5) containing 1 M NaCl and 0.01% Triton X-100); Homo sapiens [Tanaka 2007]
- 0.0104 mM for [1-(5-chloro-1-benzothiophen-3-yl)-2-[[2-(3,4-difluorophenyl)ethyl]amino]-2-oxoethyl]methylphosphinic acid; Homo sapiens [Greco 2007]
- 0.0125 mM for chymostatin (at pH 8.0 and 37°C); Homo sapiens [Chang 2018]
- 0.0142 mM for 2-amino-5-[(1R)-1-([[(6R)-6-(5-chloro-2-methoxybenzyl)-3,7-dioxo-1,4-diazepan-1-yl]carbonyl]amino)propyl]benzoic acid; Homo sapiens [Maruoka 2007]
- 0.0445 mM for 6-(5-chloro-2-methoxybenzyl)-3,7-dioxo-N-(2-phenylethyl)-1,4-diazepane-1-carboxamide; Homo sapiens [Maruoka 2007]
- 0.0514 mM for methyl 3-[(1R)-1-([[(6R)-6-(5-chloro-2-methoxybenzyl)-3,7-dioxo-1,4-diazepan-1-yl]carbonyl]amino)propyl]benzoate; Homo sapiens [Maruoka 2007]
- 0.0693 mM for 6-(5-chloro-2-methoxybenzyl)-3,7-dioxo-N-(1-phenylbutyl)-1,4-diazepane-1-carboxamide; Homo sapiens [Maruoka 2007]
- 0.1 mM for 6-(5-chloro-2-methoxybenzyl)-N-(diphenylmethyl)-3,7-dioxo-1,4-diazepane-1-carboxamide (IC50 above 0.1 mM); Homo sapiens [Maruoka 2007]
- 0.1 mM for N-benzyl-6-(5-chloro-2-methoxybenzyl)-N-methyl-3,7-dioxo-1,4-diazepane-1-carboxamide (IC50 above 0.1 mM); Homo sapiens [Maruoka 2007]
- 0.12 mM for suramin; Homo sapiens [DOrleans-Juste 2008]
- 0.4 mM for dipyridyl (IC50: above 0.4 mM); Homo sapiens [Ferry 2001]
- 0.4 mM for lisinopril (IC50: above 0.4 mM); Homo sapiens [Ferry 2001]
- 8 mM for N-tosyl-L-phenylalanyl-chloromethyl ketone; Homo sapiens [DOrleans-Juste 2008]

KM:
- 0.0141 mM for big endothelin (deglycosylated enzyme); Homo sapiens [Takao 1999]
- 0.0145 mM for Big endothelin-1 (glycosylated enzyme); Homo sapiens [Takao 1999]
- 0.0157 mM for succinyl-L-Ala-L-Ala-L-Pro-L-Phe-thiobenzyl ester (in the presence of heparin, at pH 7.4 and 37°C); Homo sapiens [Smith 2014]
- 0.0223 mM for angiotensin I (deglycosylated enzyme); Homo sapiens [Takao 1999]
- 0.023 mM for succinyl-Phe-Leu-Phe-4-nitroanilide; Rattus norvegicus [Yoshida 1980]
- 0.025 mM for succinyl-Val-Pro-Pro-Phe-SCH2C6H5; Rattus norvegicus [Powers 1985]
- 0.0255 mM for angiotensin I (glycosylated enzyme); Homo sapiens [Takao 1999]
- 0.0355 mM for succinyl-L-Ala-L-Ala-L-Pro-L-Phe-thiobenzyl ester (in the absence of heparin, at pH 7.4 and 37°C); Homo sapiens [Smith 2014]
- 0.048 mM for succinyl-Val-Pro-Pro-Phe-SCH2C6H5; Homo sapiens [Powers 1985]
- 0.053 mM for succinyl-Phe-Pro-Phe-4-nitroanilide; Rattus norvegicus [Yoshida 1980]
- 0.054 mM for succinyl-Phe-Leu-Phe-4-nitroanilide; Rattus norvegicus [Powers 1985]
- 0.055 mM for succinyl-Met-Val-Pro-Phe-4-nitroanilide; Homo sapiens [Powers 1985]
- 0.056 mM for succinyl-Phe-Val-Pro-Phe-4-nitroanilide; Homo sapiens [Powers 1985]
- 0.06 mM for DRVWIHPFHL; Homo sapiens [Schechter 1993]
- 0.06 mM for succinyl-Met-Val-Pro-Phe-4-nitroanilide; Rattus norvegicus [Powers 1985]
- 0.062 mM for succinyl-Ala-Val-Pro-Phe-4-nitroanilide; Rattus norvegicus [Powers 1985]
- 0.063 mM for succinyl-Met-Val-Pro-Phe-4-nitroanilide; Canis lupus familiaris [Powers 1985]
- 0.067 mM for angiotensin I; Homo sapiens [Takai 1997]
- 0.069 mM for succinyl-Phe-Val-Pro-Phe-4-nitroanilide; Canis lupus familiaris [Powers 1985]
- 0.071 mM for succinyl-Phe-Val-Phe-4-nitroanilide; Homo sapiens [Powers 1985]
- 0.072 mM for succinyl-Phe-Glu-Phe-4-nitroanilide; Rattus norvegicus [Powers 1985]
- 0.078 mM for succinyl-Lys-Val-Pro-Phe-4-nitroanilide; Homo sapiens [Powers 1985]
- 0.084 mM for succinyl-Val-Pro-Tyr-4-nitroanilide; Rattus norvegicus [Powers 1985]
- 0.091 mM for succinyl-Phe-Leu-Phe-4-nitroanilide; Homo sapiens [Powers 1985]
- 0.093 mM for succinyl-Val-Pro-Phe-4-nitroanilide; Homo sapiens [Powers 1985]
- 0.1 mM for succinyl-Val-Pro-Phe-4-nitroanilide; Homo sapiens [Schechter 1993]
- 0.11 mM for DRVWIHPWHL; Homo sapiens [Schechter 1993]
- 0.11 mM for succinyl-Met-Pro-Phe-4-nitroanilide; Rattus norvegicus [Powers 1985]
- 0.12 mM for succinyl-Phe-Pro-Phe-4-nitroanilide; Rattus norvegicus [Powers 1985]
- 0.12 mM for succinyl-Val-Pro-Phe-4-nitroanilide; Rattus norvegicus [Powers 1985]
- 0.13 mM for succinyl-Leu-Val-Pro-Phe-4-nitroanilide; Homo sapiens [Powers 1985]
- 0.14 mM for succinyl-Glu-Pro-Phe-4-nitroanilide; Rattus norvegicus [Powers 1985]
- 0.14 mM for succinyl-Phe-Thr-Phe-4-nitroanilide; Rattus norvegicus [Powers 1985]
- 0.15 mM for succinyl-Leu-Val-Pro-Phe-4-nitroanilide; Rattus norvegicus [Powers 1985]
- 0.15 mM for succinyl-Phe-Pro-Thr-Phe-4-nitroanilide; Rattus norvegicus [Yoshida 1980]
- 0.15 mM for succinyl-Phe-Val-Phe-4-nitroanilide; Rattus norvegicus [Powers 1985]
- 0.17 mM for succinyl-Phe-Val-Pro-Phe-4-nitroanilide; Rattus norvegicus [Powers 1985]
- 0.17 mM for succinyl-Val-Pro-Tyr-4-nitroanilide; Homo sapiens [Powers 1985]
- 0.2 mM for succinyl-Phe-epsilon-(2-picolinyl)Lys-4-nitroanilide; Rattus norvegicus [Powers 1985]
- 0.2 mM for succinyl-Phe-Lys-Phe-4-nitroanilide; Rattus norvegicus [Powers 1985]
- 0.21 mM for succinyl-Phe-Gln-Phe-4-nitroanilide; Homo sapiens [Powers 1985]
- 0.22 mM for succinyl-Phe-Met-Phe-4-nitroanilide; Rattus norvegicus [Powers 1985]
- 0.24 mM for succinyl-Phe-Ala-Phe-4-nitroanilide; Homo sapiens [Powers 1985]
- 0.24 mM for succinyl-Val-Pro-Trp-4-nitroanilide; Rattus norvegicus [Powers 1985]
- 0.25 mM for succinyl-Thr-Pro-Phe-4-nitroanilide; Homo sapiens [Powers 1985]
- 0.26 mM for succinyl-Thr-Pro-Phe-4-nitroanilide; Rattus norvegicus [Powers 1985]
- 0.28 mM for succinyl-Thr-Pro-Phe-4-nitroanilide; Canis lupus familiaris [Powers 1985]
- 0.29 mM for succinyl-Phe-Met-Phe-4-nitroanilide; Homo sapiens [Powers 1985]
- 0.29 mM for succinyl-Phe-Pro-Phe-4-nitroanilide; Homo sapiens [Powers 1985]
- 0.29 mM for succinyl-Ser-Pro-Phe-4-nitroanilide; Rattus norvegicus [Powers 1985]
- 0.3 mM for methoxysuccinyl-Arg-Pro-Tyr-4-nitroanilide (in presence of heparin proteoglycan); Rattus norvegicus [Pejler 1995]
- 0.31 mM for DRVYIHPLHL; Homo sapiens [Schechter 1993]
- 0.31 mM for succinyl-Leu-Pro-Phe-4-nitroanilide; Rattus norvegicus [Powers 1985]
- 0.32 mM for succinyl-Glu-Pro-Phe-4-nitroanilide; Homo sapiens [Powers 1985]
- 0.36 mM for succinyl-Glu-Val-Pro-Phe-4-nitroanilide; Homo sapiens [Powers 1985]
- 0.36 mM for succinyl-Phe-Ser-Phe-4-nitroanilide; Rattus norvegicus [Powers 1985]
- 0.398 mM for angiotensin I; Homo sapiens [Schechter 1993]
- 0.42 mM for methoxysuccinyl-Ala-Ala-Pro-Phe-4-nitroanilide; Rattus norvegicus [Yoshida 1980]
- 0.44 mM for succinyl-Met-Pro-Phe-4-nitroanilide; Homo sapiens [Powers 1985]
- 0.44 mM for succinyl-Phe-Thr-Phe-4-nitroanilide; Homo sapiens [Powers 1985]
- 0.46 mM for succinyl-Gln-Pro-Phe-4-nitroanilide; Rattus norvegicus [Powers 1985]
- 0.47 mM for Ala-Ala-Pro-Phe-4-nitroanilide (wild type enzyme); Homo sapiens [Caughey 2008]
- 0.49 mM for succinyl-Phe-Ser-Phe-4-nitroanilide; Homo sapiens [Powers 1985]
- 0.51 mM for succinyl-Ser-Pro-Phe-4-nitroanilide; Homo sapiens [Powers 1985]
- 0.514 mM for succinyl-L-Ala-L-Ala-L-Pro-L-Phe-4-nitroanilide (in the presence of heparin, at pH 7.4 and 37°C); Homo sapiens [Smith 2014]
- 0.53 mM for Ala-Ala-Pro-Phe-4-nitroanilide (wild type enzyme); Cavia porcellus [Caughey 2008]
- 0.53 mM for succinyl-Val-Pro-Met-4-nitroanilide; Rattus norvegicus [Powers 1985]
- 0.65 mM for Ala-Ala-Pro-Phe-4-nitroanilide (mutant enzyme A216G); Cavia porcellus [Caughey 2008]
- 0.65 mM for succinyl-Lys-Pro-Phe-4-nitroanilide; Homo sapiens [Powers 1985]
- 0.663 mM for succinyl-Ala-Ala-Pro-Phe-4-nitroanilide (enzyme form 1C); Mus musculus [Newlands 1993]
- 0.67 mM for succinyl-Ala-Pro-Phe-4-nitroanilide; Homo sapiens [Powers 1985]
- 0.7 mM for succinyl-Phe-Ala-Phe-4-nitroanilide; Homo sapiens [Powers 1985]
- 0.8 mM for succinyl-Ala-Ala-Pro-Phe-4-nitroanilide; Homo sapiens [Schechter 1993]
- 0.82 mM for succinyl-Leu-Pro-Phe-4-nitroanilide; Homo sapiens [Powers 1985]
- 0.83 mM for succinyl-Phe-Gln-Phe-4-nitroanilide; Rattus norvegicus [Powers 1985]
- 0.832 mM for succinyl-Ala-Ala-Pro-Phe-4-nitroanilide (enzyme form 1E); Mus musculus [Newlands 1993]
- 0.84 mM for succinyl-Ala-Pro-Phe-4-nitroanilide; Rattus norvegicus [Powers 1985]
- 0.85 mM for angiotensin II; Mesocricetus auratus [Takai 1996]
- 0.88 mM for succinyl-Gln-Pro-Phe-4-nitroanilide; Homo sapiens [Powers 1985]
- 0.88 mM for succinyl-Val-Pro-Leu-4-nitroanilide; Homo sapiens [Powers 1985]
- 0.9 mM for succinyl-Glu-Val-Pro-Phe-4-nitroanilide; Rattus norvegicus [Powers 1985]
- 0.9 mM for succinyl-Val-Pro-Leu-4-nitroanilide; Homo sapiens [Schechter 1993]
- 0.922 mM for succinyl-Ala-Ala-Pro-Phe-4-nitroanilide (enzyme form 1A); Mus musculus [Newlands 1993]
- 0.935 mM for succinyl-L-Ala-L-Ala-L-Pro-L-Phe-4-nitroanilide (in the absence of heparin, at pH 7.4 and 37°C); Homo sapiens [Smith 2014]
- 0.936 mM for succinyl-Ala-Ala-Pro-Phe-4-nitroanilide (enzyme form 1D); Mus musculus [Newlands 1993]
- 0.97 mM for Ala-Ala-Pro-Met-4-nitroanilide (wild type enzyme); Cavia porcellus [Caughey 2008]
- 0.991 mM for succinyl-Ala-Ala-Pro-Phe-4-nitroanilide (enzyme form 1B); Mus musculus [Newlands 1993]
- 1 mM for succinyl-epsilon-(2-picolinyl)Lys-Val-Pro-Phe-4-nitroanilide; Homo sapiens [Powers 1985]
- 1.02 mM for Ala-Ala-Pro-Leu-4-nitroanilide (wild type enzyme); Homo sapiens [Caughey 2008]
- 1.1 mM for succinyl-Val-Pro-Leu-4-nitroanilide; Rattus norvegicus [Powers 1985]
- 1.2 mM for H2N(CH2)5CO-Ala-Ala-Pro-Phe-4-nitroanilide; Rattus norvegicus [Yoshida 1980]
- 1.2 mM for succinyl-Val-Pro-Met-4-nitroanilide; Homo sapiens [Schechter 1993]
- 1.4 mM for succinyl-Phe-Glu-Phe-4-nitroanilide; Homo sapiens [Powers 1985]
- 1.5 mM for Ala-Ala-Pro-Leu-4-nitroanilide (mutant enzyme A216G); Cavia porcellus [Caughey 2008]
- 1.5 mM for succinyl-Lys-Val-Pro-Phe-4-nitroanilide; Rattus norvegicus [Powers 1985]
- 1.55 mM for Ala-Ala-Pro-Leu-4-nitroanilide (wild type enzyme); Cavia porcellus [Caughey 2008]
- 1.56 mM for N-benzoyl-L-Try ethyl ester; Rattus norvegicus [Yurt 1977]
- 1.6 mM for succinyl-Val-Pro-Trp-4-nitroanilide; Rattus norvegicus [Powers 1985]
- 1.8 mM for methoxysuccinyl-Arg-Pro-Tyr-4-nitroanilide (in absence of heparin); Rattus norvegicus [Pejler 1995]
- 2.3 mM for succinyl-epsilon-(2-picolinyl)Lys-Val-Pro-Phe-4-nitroanilide; Rattus norvegicus [Powers 1985]
- 2.6 mM for succinyl-Ala-Ala-Pro-Met-4-nitroanilide; Homo sapiens [Schechter 1993]
- 2.7 mM for succinyl-epsilon-(2-picolinyl)Lys-Pro-Phe-4-nitroanilide; Rattus norvegicus [Powers 1985]
- 2.96 mM for (25R)-3beta-hydroxycholest-5-en-27-oate (pH 7.5, 22°C); Homo sapiens [Lockhart 2005]
- 27 mM for Ala-Ala-Pro-Met-4-nitroanilide (mutant enzyme A216G); Cavia porcellus [Caughey 2008]
- 3 mM for Ala-Ala-Pro-Met-4-nitroanilide (wild type enzyme); Homo sapiens [Caughey 2008]
- 3 mM for succinyl-Ala-Ala-Pro-Leu-4-nitroanilide; Homo sapiens [Schechter 1993]
- 4 mM for succinyl-Lys-Pro-Phe-4-nitroanilide; Rattus norvegicus [Powers 1985]

kcat:
- 0.028 s-1 for Ala-Ala-Pro-Phe-4-nitroanilide (wild type enzyme); Cavia porcellus [Caughey 2008]
- 0.098 s-1 for Ala-Ala-Pro-Met-4-nitroanilide (wild type enzyme); Cavia porcellus [Caughey 2008]
- 0.9 s-1 for succinyl-Phe-Glu-Phe-4-nitroanilide; Rattus norvegicus [Powers 1985]
- 0.93 s-1 for Ala-Ala-Pro-Leu-4-nitroanilide (wild type enzyme); Cavia porcellus [Caughey 2008]
- 1.19 s-1 for angiotensin II; Mesocricetus auratus [Takai 1996]
- 1.2 s-1 for succinyl-Val-Pro-Met-4-nitroanilide; Homo sapiens [Powers 1985]
- 1.25 s-1 for succinyl-Ala-Ala-Pro-Phe-4-nitroanilide (enzyme form 1E); Mus musculus [Newlands 1993]
- 1.66 s-1 for succinyl-Ala-Ala-Pro-Phe-4-nitroanilide (enzyme form 1B); Mus musculus [Newlands 1993]
- 10 s-1 for methoxysuccinyl-Ala-Ala-Pro-Phe-4-nitroanilide; Rattus norvegicus [Yoshida 1980]
- 10 s-1 for succinyl-Phe-Ala-Phe-4-nitroanilide; Homo sapiens [Powers 1985]
- 10 s-1 for succinyl-Phe-Thr-Phe-4-nitroanilide; Homo sapiens [Powers 1985]
- 100 s-1 for succinyl-Met-Pro-Phe-4-nitroanilide; Homo sapiens [Powers 1985]
- 11 s-1 for succinyl-Phe-Pro-Thr-Phe-4-nitroanilide; Rattus norvegicus [Yoshida 1980]
- 12.6 s-1 for succinyl-L-Ala-L-Ala-L-Pro-L-Phe-thiobenzyl ester (in the absence of heparin, at pH 7.4 and 37°C); Homo sapiens [Smith 2014]
- 120 s-1 for succinyl-Thr-Pro-Phe-4-nitroanilide; Homo sapiens [Powers 1985]
- 13 s-1 for Ala-Ala-Pro-Met-4-nitroanilide (mutant enzyme A216G); Cavia porcellus [Caughey 2008]
- 13 s-1 for H2N(CH2)5CO-Ala-Ala-Pro-Phe-4-nitroanilide; Rattus norvegicus [Yoshida 1980]
- 13 s-1 for succinyl-Val-Pro-Leu-4-nitroanilide; Rattus norvegicus [Powers 1985]
- 130 s-1 for succinyl-Val-Pro-Pro-Phe-SCH2C6H5; Rattus norvegicus [Powers 1985]
- 14 s-1 for succinyl-Lys-Pro-Phe-4-nitroanilide; Homo sapiens [Powers 1985]
- 140 s-1 for angiotensin I (glycosylated enzyme); Homo sapiens [Takao 1999]
- 143 s-1 for Ala-Ala-Pro-Phe-4-nitroanilide (wild type enzyme); Homo sapiens [Caughey 2008]
- 143 s-1 for angiotensin I (deglycosylated enzyme); Homo sapiens [Takao 1999]
- 149 s-1 for angiotensin I; Mesocricetus auratus [Takai 1996]
- 15 s-1 for succinyl-Phe-Val-Phe-4-nitroanilide; Rattus norvegicus [Powers 1985]
- 16 s-1 for Ala-Ala-Pro-Phe-4-nitroanilide (mutant enzyme A216G); Cavia porcellus [Caughey 2008]
- 160 s-1 for DRVWIHPFHL; Homo sapiens [Schechter 1993]
- 17 s-1 for succinyl-Ala-Val-Pro-Phe-4-nitroanilide; Rattus norvegicus [Powers 1985]
- 17 s-1 for succinyl-Phe-Leu-Phe-4-nitroanilide; Rattus norvegicus [Powers 1985]
- 17 s-1 for succinyl-Phe-Pro-Phe-4-nitroanilide; Rattus norvegicus [Powers 1985]
- 17.5 s-1 for succinyl-Ala-Ala-Pro-Phe-4-nitroanilide (pH 7.5, 22°C); Homo sapiens [Lockhart 2005]
- 17.8 s-1 for succinyl-L-Ala-L-Ala-L-Pro-L-Phe-thiobenzyl ester (in the presence of heparin, at pH 7.4 and 37°C); Homo sapiens [Smith 2014]
- 18 s-1 for succinyl-Phe-Lys-Phe-4-nitroanilide; Rattus norvegicus [Powers 1985]
- 19 s-1 for succinyl-Leu-Val-Pro-Phe-4-nitroanilide; Rattus norvegicus [Powers 1985]
- 19 s-1 for succinyl-Phe-Leu-Phe-4-nitroanilide; Rattus norvegicus [Yoshida 1980]
- 19 s-1 for succinyl-Phe-Pro-Thr-Phe-4-nitroanilide; Rattus norvegicus [Yoshida 1980]
- 19 s-1 for succinyl-Val-Pro-Tyr-4-nitroanilide; Homo sapiens [Powers 1985]
- 19.3 s-1 for Ala-Ala-Pro-Leu-4-nitroanilide (wild type enzyme); Homo sapiens [Caughey 2008]
- 2.33 s-1 for succinyl-Ala-Ala-Pro-Phe-4-nitroanilide (enzyme form 1A); Mus musculus [Newlands 1993]
- 2.5 s-1 for succinyl-Ala-Ala-Pro-Met-4-nitroanilide; Homo sapiens [Schechter 1993]
- 2.5 s-1 for succinyl-L-Ala-L-Ala-L-Pro-L-Phe-4-nitroanilide (in the presence of heparin, at pH 7.4 and 37°C); Homo sapiens [Smith 2014]
- 2.54 s-1 for succinyl-Ala-Ala-Pro-Phe-4-nitroanilide (enzyme form 1D); Mus musculus [Newlands 1993]
- 2.84 s-1 for succinyl-Ala-Ala-Pro-Phe-4-nitroanilide (enzyme form 1C); Mus musculus [Newlands 1993]
- 20 s-1 for succinyl-Ser-Pro-Phe-4-nitroanilide; Rattus norvegicus [Powers 1985]
- 21 s-1 for succinyl-Val-Pro-Leu-4-nitroanilide; Homo sapiens [Powers 1985, Schechter 1993]
- 210 s-1 for DRVWIHPWHL; Homo sapiens [Schechter 1993]
- 23 s-1 for Ala-Ala-Pro-Met-4-nitroanilide (wild type enzyme); Homo sapiens [Caughey 2008]
- 23 s-1 for succinyl-Phe-epsilon-(2-picolinyl)Lys-4-nitroanilide; Rattus norvegicus [Powers 1985]
- 24 s-1 for succinyl-Phe-Pro-Phe-4-nitroanilide; Rattus norvegicus [Yoshida 1980]
- 24 s-1 for succinyl-Phe-Val-Pro-Phe-4-nitroanilide; Rattus norvegicus [Powers 1985]
- 24.7 s-1 for Big endothelin-1 (untreated enzyme); Homo sapiens [Takao 1999]
- 25 s-1 for succinyl-Met-Pro-Phe-4-nitroanilide; Rattus norvegicus [Powers 1985]
- 25 s-1 for succinyl-Met-Val-Pro-Phe-4-nitroanilide; Rattus norvegicus [Powers 1985]
- 25 s-1 for succinyl-Phe-Gln-Phe-4-nitroanilide; Rattus norvegicus [Powers 1985]
- 25.6 s-1 for Big endothelin-1 (deglycosylated enzyme); Homo sapiens [Takao 1999]
- 28 s-1 for succinyl-Phe-Pro-Phe-4-nitroanilide; Rattus norvegicus [Powers 1985]
- 3.6 s-1 for succinyl-L-Ala-L-Ala-L-Pro-L-Phe-4-nitroanilide (in the absence of heparin, at pH 7.4 and 37°C); Homo sapiens [Smith 2014]
- 3.9 s-1 for Ala-Ala-Pro-Leu-4-nitroanilide (mutant enzyme A216G); Cavia porcellus [Caughey 2008]
- 3.9 s-1 for succinyl-Phe-Gln-Phe-4-nitroanilide; Homo sapiens [Powers 1985]
- 30 s-1 for succinyl-Met-Val-Pro-Phe-4-nitroanilide; Canis lupus familiaris [Powers 1985]
- 32 s-1 for succinyl-Lys-Pro-Phe-4-nitroanilide; Rattus norvegicus [Powers 1985]
- 33 s-1 for succinyl-Phe-Val-Pro-Phe-4-nitroanilide; Canis lupus familiaris [Powers 1985]
- 37 s-1 for succinyl-Leu-Pro-Phe-4-nitroanilide; Rattus norvegicus [Powers 1985]
- 38 s-1 for succinyl-Ala-Pro-Phe-4-nitroanilide; Rattus norvegicus [Powers 1985]
- 38 s-1 for succinyl-Ser-Pro-Phe-4-nitroanilide; Homo sapiens [Powers 1985]
- 38 s-1 for succinyl-Thr-Pro-Phe-4-nitroanilide; Rattus norvegicus [Powers 1985]
- 4 s-1 for succinyl-Phe-Val-Phe-4-nitroanilide; Homo sapiens [Powers 1985]
- 4.7 s-1 for succinyl-epsilon-(2-picolinyl)Lys-Pro-Phe-4-nitroanilide; Rattus norvegicus [Powers 1985]
- 400 s-1 for succinyl-Val-Pro-Pro-Phe-SCH2C6H5; Homo sapiens [Powers 1985]
- 46 s-1 for DRVYIHPLHL; Homo sapiens [Schechter 1993]
- 480 s-1 for succinyl-epsilon-(2-picolinyl)Lys-Val-Pro-Phe-4-nitroanilide; Homo sapiens [Powers 1985]
- 5 s-1 for succinyl-Val-Pro-Met-4-nitroanilide; Rattus norvegicus [Powers 1985]
- 5.4 s-1 for succinyl-Phe-Ser-Phe-4-nitroanilide; Rattus norvegicus [Powers 1985]
- 5.5 s-1 for succinyl-Val-Pro-Tyr-4-nitroanilide; Rattus norvegicus [Powers 1985]
- 5.6 s-1 for succinyl-Val-Pro-Trp-4-nitroanilide; Rattus norvegicus [Powers 1985]
- 5.9 s-1 for succinyl-Phe-Met-Phe-4-nitroanilide; Homo sapiens [Powers 1985]
- 51 s-1 for succinyl-Ala-Pro-Phe-4-nitroanilide; Homo sapiens [Powers 1985]
- 53 s-1 for succinyl-Glu-Val-Pro-Phe-4-nitroanilide; Rattus norvegicus [Powers 1985]
- 53 s-1 for succinyl-Met-Val-Pro-Phe-4-nitroanilide; Homo sapiens [Powers 1985]
- 56 s-1 for succinyl-Gln-Pro-Phe-4-nitroanilide; Homo sapiens [Powers 1985]
- 56 s-1 for succinyl-Phe-Val-Pro-Phe-4-nitroanilide; Homo sapiens [Powers 1985]
- 57 s-1 for succinyl-Val-Pro-Phe-4-nitroanilide; Rattus norvegicus [Powers 1985]
- 58 s-1 for succinyl-Lys-Val-Pro-Phe-4-nitroanilide; Homo sapiens [Powers 1985]
- 6.2 s-1 for succinyl-Phe-Ser-Phe-4-nitroanilide; Homo sapiens [Powers 1985]
- 6.7 s-1 for succinyl-Ala-Ala-Pro-Leu-4-nitroanilide; Homo sapiens [Schechter 1993]
- 61 s-1 for succinyl-Glu-Pro-Phe-4-nitroanilide; Homo sapiens [Powers 1985]
- 65 s-1 for angiotensin I; Homo sapiens [Takai 1997]
- 65 s-1 for succinyl-Ala-Ala-Pro-Phe-4-nitroanilide; Homo sapiens [Schechter 1993]
- 65 s-1 for succinyl-Thr-Pro-Phe-4-nitroanilide; Canis lupus familiaris [Powers 1985]
- 66 s-1 for succinyl-Lys-Val-Pro-Phe-4-nitroanilide; Rattus norvegicus [Powers 1985]
- 68 s-1 for succinyl-Glu-Val-Pro-Phe-4-nitroanilide; Homo sapiens [Powers 1985]
- 7.1 s-1 for succinyl-Phe-Ala-Phe-4-nitroanilide; Rattus norvegicus [Powers 1985]
- 7.5 s-1 for succinyl-Phe-Leu-Phe-4-nitroanilide; Homo sapiens [Powers 1985]
- 75 s-1 for succinyl-Val-Pro-Phe-4-nitroanilide; Homo sapiens [Powers 1985, Schechter 1993]
- 77 s-1 for succinyl-Leu-Pro-Phe-4-nitroanilide; Homo sapiens [Powers 1985]
- 79 s-1 for succinyl-Leu-Val-Pro-Phe-4-nitroanilide; Homo sapiens [Powers 1985]
- 8.2 s-1 for succinyl-Phe-Met-Phe-4-nitroanilide; Rattus norvegicus [Powers 1985]
- 8.4 s-1 for succinyl-Phe-Glu-Phe-4-nitroanilide; Homo sapiens [Powers 1985]
- 8.4 s-1 for succinyl-Val-Pro-Trp-4-nitroanilide; Rattus norvegicus [Powers 1985]
- 8.7 s-1 for succinyl-Val-Pro-Met-4-nitroanilide; Homo sapiens [Powers 1985, Schechter 1993]
- 86 s-1 for succinyl-epsilon-(2-picolinyl)Lys-Val-Pro-Phe-4-nitroanilide; Rattus norvegicus [Powers 1985]
- 86 s-1 for succinyl-Gln-Pro-Phe-4-nitroanilide; Homo sapiens [Powers 1985]
- 9.2 s-1 for succinyl-Glu-Pro-Phe-4-nitroanilide; Rattus norvegicus [Powers 1985]
- 9.3 s-1 for succinyl-Phe-Thr-Phe-4-nitroanilide; Rattus norvegicus [Powers 1985]

kcat/KM:
- 1035 mM-1 s-1 for Abz-GIATFCDLMPEQ-EDDnp (pH 7.4, 37°C); Homo sapiens [Korkmaz 2011]
- 1130 mM-1 s-1 for succinyl-L-Ala-L-Ala-L-Pro-L-Phe-thiobenzyl ester (in the presence of heparin, at pH 7.4 and 37°C); Homo sapiens [Smith 2014]
- 136 mM-1 s-1 for Abz-TPFSALQ-EDDnp (pH 7.4, 37°C); Homo sapiens [Korkmaz 2011]
- 144 mM-1 s-1 for Abz-GIATFCRLMPEQ-EDDnp (pH 7.4, 37°C); Homo sapiens [Korkmaz 2011]
- 1648 mM-1 s-1 for Abz-GIEPFSDPMPEQ-EDDnp (pH 7.4, 37°C); Homo sapiens [Korkmaz 2011]
- 1963 mM-1 s-1 for Abz-GIAPFCDLMPEQ-EDDnp (pH 7.4, 37°C); Homo sapiens [Korkmaz 2011]
- 203 mM-1 s-1 for Abz-GIATFRMLMPEQ-EDDnp (pH 7.4, 37°C); Homo sapiens [Korkmaz 2011]
- 209 mM-1 s-1 for Abz-GIATFSMLMPEQ-EDDnp (pH 7.4, 37°C); Homo sapiens [Korkmaz 2011]
- 221 mM-1 s-1 for Abz-GIATFDMLMPEQ-EDDnp (pH 7.4, 37°C); Homo sapiens [Korkmaz 2011]
- 238 mM-1 s-1 for Abz-GIATFCMLMPEQ-EDDnp (pH 7.4, 37°C); Homo sapiens [Korkmaz 2011]
- 287 mM-1 s-1 for Abz-GIATFCPLMPEQ-EDDnp (pH 7.4, 37°C); Homo sapiens [Korkmaz 2011]
- 3.85 mM-1 s-1 for succinyl-L-Ala-L-Ala-L-Pro-L-Phe-4-nitroanilide (in the absence of heparin, at pH 7.4 and 37°C); Homo sapiens [Smith 2014]
- 355 mM-1 s-1 for succinyl-L-Ala-L-Ala-L-Pro-L-Phe-thiobenzyl ester (in the absence of heparin, at pH 7.4 and 37°C); Homo sapiens [Smith 2014]
- 4.86 mM-1 s-1 for succinyl-L-Ala-L-Ala-L-Pro-L-Phe-4-nitroanilide (in the presence of heparin, at pH 7.4 and 37°C); Homo sapiens [Smith 2014]
- 96 mM-1 s-1 for Abz-GIATFWMLMPEQ-EDDnp (pH 7.4, 37°C); Homo sapiens [Korkmaz 2011]
- 97 mM-1 s-1 for Abz-TPWSALQ-YNO2 (pH 7.4, 37°C); Homo sapiens [Korkmaz 2011]

Specific activity:
- 101 µmol/min/mg; Homo sapiens [Sukenaga 1993]
- 1010 µmol/min/mg; Homo sapiens [Johnson 1986]
- 6.16 µmol/min/mg; Homo sapiens [Ferry 2001]
- 937 µmol/min/mg; Homo sapiens [Takai 1997]

Function:
- malfunction (,ice deficient in mouse mast cell protease 4 (MCP4) have increased obstruction-induced fibrosis when compared to wild type mice. Kidneys of MCP4-deficient mice have higher levels of renal tubular damage, interstitial fibrosis, collagen deposition, increased a-smooth muscle actin, and decreased E-cadherin expression compared to the kidneys of wild type mice); Mus musculus [Beghdadi 2013]
- malfunction (MCP-4-defeicient mice demonstrate elevated airway reactivity and eosinophilia in allergic airway inflammation induced by house-dust mite compared with wild type animals. The elevated airway and inflammatory responses of mMCP-4-deficient mice are associated with a profound increase in the levels of interleukin-33 in the lung tissue); Mus musculus [Waern 2013]
- malfunction (chymase deficiency reduces abdominal aortic aneurysm lesion angiogenesis or in vitro microvessel growth); Homo sapiens [Wang 2012]
- malfunction (chymase inhibition improves LV function and decreases adverse cardiac remodeling after myocardial infarction); Mus musculus [Wei 2010]
- malfunction (chymase inhibition protects against pancreatic islet disorganization); Mesocricetus auratus [Takai 2009]
- malfunction (enzyme-deficient mice exhibit higher numbers of peritoneal neutrophils and increased acute kidney injury after cecal ligation and puncture, and also have significantly higher mortality after this procedure); Mus musculus [Piliponsky 2012]
- malfunction (levels of inflammation and fibrosis are reduced in mast cell chymase MCPT4-deficient mice as compared with WT mice at day 7 after bleomycin-induced lung injury); Mus musculus [Reber 2014]
- physiological function (MCP-4 can enhance survival after cecal ligation and puncture at least in part by limiting detrimental effects of tissue necrosis factor); Mus musculus [Piliponsky 2012]
- physiological function (MCPT4 chymase contributes to bleomycin-induced lung inflammation and fibrosis); Mus musculus [Reber 2014]
- physiological function (chymase is involved in the progression of diabetes); Homo sapiens [Takai 2012]
- physiological function (chymase is released from mast cells after antigen challenge, followed by the induction of conjunctivitis symptoms through histamine release from mast cells); Cavia porcellus [Nabe 2013]
- physiological function (chymase may play a crucial role in the development of nonalcoholic steatohepatitis in hamsters); Mesocricetus auratus [Tashiro 2010]
- physiological function (chymase, through synthesis of angiotensin II and other mediators, plays a role in the derangement of liver and kidney function in chronic liver diseases); Homo sapiens, Rattus norvegicus [Sansoe 2016]
- physiological function (mast cell chymase degrades alarmins and may limit inflammation); Homo sapiens, Mus musculus [Roy 2014]
- physiological function (mast cell chymase plays a protective role in airway inflammation by regulation of interleukin-33); Mus musculus [Waern 2013]
- physiological function (mast cell chymase plays an important role in keloid formation through transforming growth factor-beta1/Smad signaling pathway. Mast cell chymase upregulates Smad proteins in keloid fibroblasts); Homo sapiens [Dong 2014]
- physiological function (mast cell released mast cell protease 4 has anti-fibrotic potential in acutely induced obstructive nephropathy); Mus musculus [Beghdadi 2013]
- physiological function (the enzyme decreases the severity of group B Streptococcus infections); Mus musculus [Gendrin 2018]
- physiological function (the enzyme indirectly influences abdominal aortic aneurysm formation); Homo sapiens [Wang 2012]
- physiological function (the enzyme is involved in the process of pulmonary fibrosis. The enzyme has a role in connecting matrix metalloproteinases (MMPs), particularly the gelatinases MMP-2 and MMP-9, to pulmonary fibrosis. Mast cell chymase by processing angiotensin II and transforming growth factor beta contributes to the development of idiopathic pulmonary fibrosis); Rattus norvegicus [Kosanovic 2013]
- physiological function (the enzyme plays a role in angiogenesis of tumors); Mus musculus, Homo sapiens [de Souza Junior 2015]

References:
[Powers 1985] Powers, J.C.; Tanaka, T.; Harper, J.W.; Minematsu, Y.; Barker, L.; Lincoln, D.; Crumley, K.V.; Fraki, J.E.; Schechter, N.M.; Lazarus, G.G.; Nakajima, K.; Nakashino, K.; Neurath, H.; Woodbury, R.G. Mammalian chymotrypsin-like enzymes. Comparative reactivities of rat mast cell proteases, human and dog skin chymases, and human cathepsin G with peptide 4-nitroanilide substrates and with peptide chloromethyl ketone and sulfonyl fluoride inhibitors (1985), Biochemistry, 24, 2048-2058.
[Yoshida 1980] Yoshida, N.; Everitt, M.T.; Neurath, H.; Woodbury, R.G.; Powers, J.C. Substrate specificity of two chymotrypsin-like proteases from rat mast cells. Studies with peptide 4-nitroanilides and comparison with cathepsin G (1980), Biochemistry, 19, 5799-5804.
[Johnson 1986] Johnson, L.A.; Moon, K.E.; Eisenberg, M. Purification to homogeneity of the human skin chymotryptic proteinase chymase (1986), Anal. Biochem., 155, 358-364.
[Yurt 1977] Yurt, R.; Austen, K.F. Preparative purification of the rat mast cell chymase: characterization and interaction with granule components (1977), J. Exp. Med., 146, 1405-1419.
[Takao 1999] Takao, K.; Takai, S.; Shiota, N.; Song, K.; Nishimura, K.; Ishihara, T.; Miyazaki, M. Lack of effect of carbohydrate depletion on some properties of human mast cell chymase (1999), Biochim. Biophys. Acta, 1427, 74-81.
[Takai 1997] Takai, S.; Shiota, N.; Sakaguchi, M.; Muraguchi, H.; Matsumura, E.; Miyazaki, M. Characterization of chymase from human vascular tissues (1997), Clin. Chim. Acta, 265, 13-20.
[Pejler 1995] Pejler, G.; Berg, L. Regulation of rat mast cell protease 1 activity. Protease inhibition is prevented by heparin proteoglycan (1995), Eur. J. Biochem., 233, 192-199.
[Sukenaga 1993] Sukenaga, Y.; Kido, H.; Neki, A.; Enomoto, M.; Ishida, K.; Takagi, K.; Katunuma, N. Purification and molecular cloning of chymase from human tonsils (1993), FEBS Lett., 323, 119-122.
[Newlands 1993] Newlands, G.F.Y.; Knox, D.P.; Pirie-Sheperd, S.R.; Miller, H.R.P. Biochemical and immunological characterization of multiple glycoforms of mouse mast cell protease 1: comparison with an isolated murine serosal mast cell protease (MMCP-4) (1993), Biochem. J., 294, 127-135.
[Schechter 1993] Schechter, N.M.; Jordan, L.M.; James, A.M.; Cooperman, B.S.; Wang, Z.; Rubin, H. Reaction of human chymase with reactive site variants of alpha 1-antichymotrypsin. Modulation of inhibitor versus substrate properties (1993), J. Biol. Chem., 268, 23626-23633.
[Takai 1996] Takai, S.; Shiota, N.; Yamamoto, D.; Okunishi, H.; Miyazaki, M. Purification and characterization of angiotensin II-generating chymase from hamster cheek pouch (1996), Life Sci., 58, 591-597.
[Ferry 2001] Ferry, G.; Gillet, L.; Bruneau, V.; Banales, J.M.; Beauverger, P.; Coge, F.; Galizzi, J.P.; Scalbert, E.; Okamoto, T.; Urata, H.; Boutin, J.A. Development of new assays and improved procedures for the purification of recombinant human chymase (2001), Eur. J. Biochem., 268, 5885-5893.
[Tani 2004] Tani, M.; Gyobu, Y.; Sasaki, T.; Takenouchi, O.; Kawamura, T.; Kamimura, T.; Harada, T. SF2809 compounds, novel chymase inhibitors from Dactylosporangium sp. 1. Taxonomy, fermentation, isolation and biological properties (2004), J. Antibiot., 57, 83-88.
[Lockhart 2005] Lockhart, B.E.; Vencill, J.R.; Felix, C.M.; Johnson, D.A. Recombinant human mast-cell chymase: an improved procedure for expression in Pichia pastoris and purification of the highly active enzyme (2005), Biotechnol. Appl. Biochem., 41, 89-95.
[Tanaka 2007] Tanaka, T.; Muto, T.; Maruoka, H.; Imajo, S.; Fukami, H.; Tomimori, Y.; Fukuda, Y.; Nakatsuka, T. Identification of 6-substituted 4-arylsulfonyl-1,4-diazepane-2,5-diones as a novel scaffold for human chymase inhibitors (2007), Bioorg. Med. Chem. Lett., 17, 3431-3434.
[Maruoka 2007] Maruoka, H.; Muto, T.; Tanaka, T.; Imajo, S.; Tomimori, Y.; Fukuda, Y.; Nakatsuka, T. Development of 6-benzyl substituted 4-aminocarbonyl-1,4-diazepane-2,5-diones as orally active human chymase inhibitors (2007), Bioorg. Med. Chem. Lett., 17, 3435-3439.
[Caughey 2008] Caughey, G.H.; Beauchamp, J.; Schlatter, D.; Raymond, W.W.; Trivedi, N.N.; Banner, D.; Mauser, H.; Fingerle, J. Guinea pig chymase is leucine-specific: A novel example of functional plasticity in the chymase/granzyme family of serine peptidases (2008), J. Biol. Chem., 283, 13943-13951.
[Greco 2007] Greco, M.N.; Hawkins, M.J.; Powell, E.T.; Almond, H.R.; de Garavilla, L.; Hall, J.; Minor, L.K.; Wang, Y.; Corcoran, T.W.; Di Cera, E.; Cantwell, A.M.; Savvides, S.N.; Damiano, B.P.; Maryanoff, B.E. Discovery of potent, selective, orally active, nonpeptide inhibitors of human mast cell chymase (2007), J. Med. Chem., 50, 1727-1730.
[DOrleans-Juste 2008] DOrleans-Juste, P.; Houde, M.; Rae, G.A.; Bkaily, G.; Carrier, E.; Simard, E. Endothelin-1 (1-31): from chymase-dependent synthesis to cardiovascular pathologies (2008), Vascul. Pharmacol., 49, 51-62.
[Tashiro 2010] Tashiro, K.; Takai, S.; Jin, D.; Yamamoto, H.; Komeda, K.; Hayashi, M.; Tanaka, K.; Tanigawa, N.; Miyazaki, M. Chymase inhibitor prevents the nonalcoholic steatohepatitis in hamsters fed a methionine- and choline-deficient diet (2010), Hepatol. Res., 40, 514-523.
[Wei 2010] Wei, C.C.; Hase, N.; Inoue, Y.; Bradley, E.W.; Yahiro, E.; Li, M.; Naqvi, N.; Powell, P.C.; Shi, K.; Takahashi, Y.; Saku, K.; Urata, H.; Dellitalia, L.J.; Husain, A. Mast cell chymase limits the cardiac efficacy of Ang I-converting enzyme inhibitor therapy in rodents (2010), J. Clin. Invest., 120, 1229-1239.
[Takai 2009] Takai, S.; Jin, D.; Ohzu, M.; Tanaka, K.; Miyazaki, M. Chymase inhibition provides pancreatic islet protection in hamsters with streptozotocin-induced diabetes (2009), J. Pharmacol. Sci., 110, 459-465.
[Korkmaz 2011] Korkmaz, B.; Jegot, G.; Lau, L.C.; Thorpe, M.; Pitois, E.; Juliano, L.; Walls, A.F.; Hellman, L.; Gauthier, F. Discriminating between the activities of human cathepsin G and chymase using fluorogenic substrates (2011), FEBS J., 278, 2635-2646.
[Piliponsky 2012] Piliponsky, A.M.; Chen, C.C.; Rios, E.J.; Treuting, P.M.; Lahiri, A.; Abrink, M.; Pejler, G.; Tsai, M.; Galli, S.J. The chymase mouse mast cell protease 4 degrades TNF, limits inflammation, and promotes survival in a model of sepsis (2012), Am. J. Pathol., 181, 875-886.
[Nabe 2013] Nabe, T.; Kijitani, Y.; Kitagawa, Y.; Sakano, E.; Ueno, T.; Fujii, M.; Nakao, S.; Sakai, M.; Takai, S. Involvement of chymase in allergic conjunctivitis of guinea pigs (2013), Exp. Eye Res., 113, 74-79.
[Kosanovic 2013] Kosanovic, D.; Dahal, B.K.; Wygrecka, M.; Reiss, I.; Guenther, A.; Ghofrani, H.A.; Weissmann, N.; Grimminger, F.; Seeger, W.; Schermuly, R.T.; Banat, G.A. Mast cell chymase: an indispensable instrument in the pathological symphony of idiopathic pulmonary fibrosis? (2013), Histol. Histopathol., 28, 691-699.
[Dong 2014] Dong, X.; Zhang, C.; Ma, S.; Wen, H. Mast cell chymase in keloid induces profibrotic response via transforming growth factor-beta1/Smad activation in keloid fibroblasts (2014), Int. J. Clin. Exp. Pathol., 7, 3596-3607.
[Roy 2014] Roy, A.; Ganesh, G.; Sippola, H.; Bolin, S.; Sawesi, O.; Dagaelv, A.; Schlenner, S.M.; Feyerabend, T.; Rodewald, H.R.; Kjellen, L.; Hellman, L.; Abrink, M. Mast cell chymase degrades the alarmins heat shock protein 70, biglycan, HMGB1, and interleukin-33 (IL-33) and limits danger-induced inflammation (2014), J. Biol. Chem., 289, 237-250.
[Reber 2014] Reber, L.L.; Daubeuf, F.; Pejler, G.; Abrink, M.; Frossard, N. Mast cells contribute to bleomycin-induced lung inflammation and injury in mice through a chymase/mast cell protease 4-dependent mechanism (2014), J. Immunol., 192, 1847-1854.
[Takai 2012] Takai, S.; Jin, D.; Miyazaki, M. Multiple mechanisms for the action of chymase inhibitors (2012), J. Pharmacol. Sci., 118, 311-316.
[Beghdadi 2013] Beghdadi, W.; Madjene, L.C.; Claver, J.; Pejler, G.; Beaudoin, L.; Lehuen, A.; Daugas, E.; Blank, U. Mast cell chymase protects against renal fibrosis in murine unilateral ureteral obstruction (2013), Kidney Int., 84, 317-326.
[Waern 2013] Waern, I.; Lundequist, A.; Pejler, G.; Wernersson, S. Mast cell chymase modulates IL-33 levels and controls allergic sensitization in dust-mite induced airway inflammation (2013), Mucosal Immunol., 6, 911-920.
[Smith 2014] Smith, E.T.; Perry, E.T.; Sears, M.B.; Johnson, D.A. Expression of recombinant human mast cell chymase with Asn-linked glycans in glycoengineered Pichia pastoris (2014), Protein Expr. Purif., 102, 69-75.
[Wang 2012] Wang, Y.; Shi, G.P. Mast cell chymase and tryptase in abdominal aortic aneurysm formation (2012), Trends Cardiovasc. Med., 22, 150-155.
[de Souza Junior 2015] de Souza Junior, D.A.; Santana, A.C.; da Silva, E.Z.; Oliver, C.; Jamur, M.C. The role of mast cell specific chymases and tryptases in tumor angiogenesis (2015), BioMed Res. Int., 2015, 142359 .
[Gendrin 2018] Gendrin, C.; Shubin, N.J.; Boldenow, E.; Merillat, S.; Clauson, M.; Power, D.; Doran, K.S.; Abrink, M.; Pejler, G.; Rajagopal, L.; Piliponsky, A.M. Mast cell chymase decreases the severity of group B Streptococcus infections (2018), J. Allergy Clin. Immunol., 142, 120-129.e6 .
[Sansoe 2016] Sansoe, G.; Aragno, M.; Mastrocola, R.; Mengozzi, G.; Novo, E.; Parola, M. Role of chymase in the development of liver cirrhosis and its complications experimental and human data (2016), PLoS ONE, 11, e0162644 .
[Chang 2018] Chang, H.; Sun, Y.; Yeh, F.; Tseng, I.; Chang, C.; Lin, C. Detection of chymase activity using a specific peptide probe conjugated onto gold nanoparticles (2018), RSC Adv., 8, 29013-29021 .